Pathway figure: Metabolic pathway diagram of hypoxanthine
Paper: The metabolic engineering of Escherichia coli for the high-yield production of hypoxanthine. Siyu Zhao, et al. Microb Cell Fact. 2024;23(NA). PMC11566304, F1
Automatic matches of the figure's words to Homo sapiens gene names (unchecked): THRA, WNK3, PURB, PURA, HPT

Caption: Metabolic pathway diagram of hypoxanthine. The blue arrow represents the introduction of heterologous genes, the yellow arrow represents the weakening gene, the green arrow represents the overexpressed gene, and the red arrow represents the deletion of related genes. purF, glnA, and pur (FDNTSQLMKECB) were from Bacillus subtilis, and isn1 were from Saccharomyces cerevisiae
